Pathway figure: Interplay between the Unfolded Protein Response, Inflammation and Infection in Cystic Fibrosis
Paper: The Interplay between the Unfolded Protein Response, Inflammation and Infection in Cystic Fibrosis. Pascal Trouvé, et al. Cells. 2021 Nov;10(11):2980. PMC8616505, F2
Possible Homo sapiens genes, matched automatically to the figure's text: ATF6, XBP1, TRAF2, NFIB, ELF2, ATF4
Possible Mus musculus genes, matched automatically to the figure's text: Atf6, Xbp1, Traf2, Nfib, Elf2, Atf4

Caption: Involvement of the UPR in the inflammatory response. In the ER, when ATF6, IRE1α and PERK are released from BiP, they activate the UPR (black lines). ATF6 is cleaved by S1P and S2P and its active form migrates to the nucleus. IRE1α splices XBP1 mRNA and the XBP1 protein is translocated to the nucleus. PERK phosphorylates eIF2α which also reach the nucleus. These three arms of the UPR activate specific genes aimed at alleviating the ER stress. During this process, inflammation is triggered (blue lines). A synergistic effect of both IRE1α and PERK permits the complete NF-κB activation through an interaction between IRE1α and TRAF2 and through the JNK pathway. UPR also activates the release of the pro-inflammatory IL-6 and IL-8. NF-κB is the main link between UPR and inflammation.
